Targeting cancer metabolism: dietary and pharmacological interventions
Targeting cancer metabolism: dietary and pharmacological interventions. Claudio Vernieri, et al. Cancer Discov. ;6(12):1315-1333. PMC5140697, F1

Cancer cells up-regulate both catabolic and anabolic pathways to optimize energy and macromolecule production. Glucose and glutamine are central biomolecules that provide cancer cells with most of energy and metabolites required for growth and proliferation. Glucose is uptaken by tumor cells through the GLUT1 transporter and enters glycolysis. The glycolytic intermediate G6P can be diverted to the pentose phosphate pathway to form ribose-5P (nucleotide synthesis) and reducing equivalents in the form of NADPH (anabolic processes). Another glycolytic intermediate, 3-PG, can be diverted to synthesis of serine and glycine, which can be incorporated into proteins or nucleotides, or used as precursors of other biomolecules. Finally, glucose-derived pyruvate can be converted to lactate by LDHA, oxidized in the mitochondrial TCA cycle or, finally, converted to citrate to fuel synthesis of FAs and cholesterol. Synthesis of FAs requires ACC and FASN enzymes while HMG-CoA reductase is the key enzyme for cholesterol synthesis. Glutamine enters tumor cells through the SLC1A5 transporter and is used for protein or nucleotide synthesis, or can be converted to glutamate and then α-KG. Finally, α-KG can be either oxidized in the mitochondrial TCA cycle, or undergo reductive metabolism to form citrate, thus contributing to FA and cholesterol synthesis. Cytoplasmic glutamine can be also transaminated to form amino acids from corresponding ketoacids. Arginine and methionine are uptaken from the external environment through specific transporters and then used for protein synthesis or other purposes.ACC: acetyl-CoA carboxylase; ACLY: ATP citrate lyase; ADI-PEG: PEGylated arginine deiminase; AMPK: AMP-activated protein kinase; AOA: aminooxyacetate; AT: arginine transporter; DCA: dichloroacetate; FASN: fatty acid synthase; F6P: fructose 6 phosphate; GDH: glutamate dehydrogenase; GLS: glutaminase; GLUT1: glucose transporter 1; G6P: glucose-6 phosphate; HIF1-α: hypoxia-inducible factor 1; HK: hexokinase; LDHA: lactate dehydrogenase A; LKB1 (liver kinase B1); MT: methionine transporter; mTOR: mammalian target of rapamycin; NAD: nicotinamide adenine dinucleotide; NADP: nicotinamide adenine dinucleotide phosphate; OAA: oxaloacetate; PDH: pyruvate dehydrogenase; PDK: pyruvate dehydrogenase kinase; PFK: phosphofructokinase; PHGDH: phosphoglycerate dehydrogenase; PI3K: phosphatidylinositol 3-kinase; PSAT: phosphoserine aminotransferase; PSPH: phosphoserine phosphatase; Ribose 5-P: ribose 5-phosphate; TA: transaminase; TCA: tricarboxylic acid; α-KG: α-ketoglutarate; 3-PG: 3-phosphoglycerate.

Automatic matches of the figure's words to Homo sapiens gene names (unchecked): KRAS, MTOR, HIF1A, PSPH, PHGDH, MYC, LDHA, ACLY, FASN, GLS, SLC1A5
